CTSO (cathepsin O)
Signalling relations curated in SPIKE. Organism: Homo sapiens.

- Member of: Cathepsin B-related (family)
- Interacts with: FGFR3 (Y2H) [PMID 16169070]